Pathway figure: SIRT1 and SIRT2 in Huntington’s disease
Paper: SIRT1 and SIRT2 Activity Control in Neurodegenerative Diseases. Ramu Manjula, et al. Front Pharmacol. 2020;11:585821. PMC7883599, F4
Candidate Homo sapiens genes, from OCR of the figure and alias matching: BDNF, SIRT1, UCP1, SIRT2
Candidate Mus musculus genes, from OCR of the figure and alias matching: ac, Bdnf, Nfe2l1, Nfe2l2, Sirt1, Ucp1, Foxo3, Sirt2

Caption: SIRT1 and SIRT2 in Huntington’s disease. Mutant huntington protein directly inhibits SIRT1 activity, affecting multiple pathways. In one of this pathway deacetylated TORC1 interacts with CREB, which is linked to DARPP32 and BDNF expression in neurons. Due to mutated HTT, the deacetylation of targets such as, TORC1, p53, FOXO3A, and PGC-1α will be inhibited that leads to cell death. Sterol biosynthesis also gets affected due to mutant. Inhibitors of SIRT2 found to decrease neurodegeneration in HD by the negative regulation of cholesterol biosynthesis.
